Automatic matches of the figure's words to Drosophila melanogaster gene names (unchecked): Cpt, Taf3, Taf1, Taf2, Taf4
Automatic matches of the figure's words to Homo sapiens gene names (unchecked): ATR, ATM, TAF3, TAF1, TAF2, TAF4

Caption: Model for the transduction of DNA damage signals to the splicing machinery. Our data suggest that distinct DNA damage signaling pathways induced by CPT or IR converge on a common set of splicing factors that function to upregulate TAF1-3 and TAF1-4 alternative splicing. Experiments with pharmacological inhibitors indicate that ATR and ATM kinase activities are necessary to signal alternative splicing of the TAF1 pre-mRNA in response to CPT or IR, respectively. RNAi experiments indicate the requirement for ATR/CHK1 and ATM/CHK2 to signal alternative splicing of the TAF1 pre-mRNA in response to CPT and IR, respectively. CHK2 is indicated in parentheses and in gray lettering because the data are suggestive of a role in the pathway. The CPT and IR pathways may converge on common splicing factors, including dU2AF38, to elicit the same effect on TAF1 pre-mRNA splicing.
Paper: ATM and ATR Pathways Signal Alternative Splicing of Drosophila TAF1 Pre-mRNA in Response to DNA Damage . Rebeccah J. Katzenberger, et al. Mol Cell Biol. 2006 Dec;26(24):9256-9267. PMC1698527, F10
Pathway figure: Model for the transduction of DNA damage signals to the splicing machinery
